3-amino-4-hydroxybenzoate synthase
Rhea reaction RHEA:26317

Enzyme classification: EC 4.1.99.20, 3-amino-4-hydroxybenzoate synthase
Equation: 2-amino-4,5-dihydroxy-6-oxo-7-(phosphooxy)heptanoate = 3-amino-4-hydroxybenzoate + phosphate + 2 H2O + H(+)
Left side:
- 2-amino-4,5-dihydroxy-6-oxo-7-(phosphooxy)heptanoate [2-azaniumyl-4,5-dihydroxy-6-oxo-7-(phosphonatooxy)heptanoate(2−)]: CHEBI:58898; formula C7H12NO9P, charge -2; SMILES [NH3+]C(CC(O)C(O)C(=O)COP(=O)([O-])[O-])C(=O)[O-]
Right side:
- 3-amino-4-hydroxybenzoate: CHEBI:60005; formula C7H6NO3, charge -1; SMILES Nc1cc(C(=O)[O-])ccc1O
- phosphate [hydrogenphosphate]: CHEBI:43474; formula HO4P, charge -2; SMILES O=P([O-])([O-])O
- H(+) [hydron]: CHEBI:15378; formula H, charge 1; SMILES [H+]
- 2 x H2O [water]: CHEBI:15377; formula H2O, charge 0; SMILES O
Reaction SMILES (left to right): [NH3+]C(CC(O)C(O)C(=O)COP(=O)([O-])[O-])C(=O)[O-]>>NC1=C(O)C=CC(C(=O)[O-])=C1.O=P([O-])([O-])O.[H]O[H].[H]O[H].[H+]
Status: approved, chemically balanced.
Cross-references: MetaCyc RXN-13866; KEGG R10469

Enzymes curated in Swiss-Prot (2 proteins, 2 organisms):
- Streptomyces griseus: griH, 3-amino-4-hydroxybenzoic acid synthase (A0JC76; experimental; PMID:17003031)
- Streptomyces griseus subsp. griseus (strain JCM 4626 / CBS 651.72 / NBRC 13350 / KCC S-0626 / ISP 5235): griH, 3-amino-4-hydroxybenzoic acid synthase (B1VTI7; by similarity)

Literature: PMID:17003031
